Organism: Capra hircus (Goat)

Member: Cholesterol side-chain cleavage enzyme, mitochondrial, gene CYP11A1, UniProt P79153, EC 1.14.15.6
  6 reduced [adrenodoxin] + cholesterol + 3 O2 + 6 H(+) => 4-methylpentanal + pregnenolone + 6 oxidized [adrenodoxin] + 4 H2O [RHEA:35739]
  2 reduced [adrenodoxin] + cholesterol + O2 + 2 H(+) => (22R)-hydroxycholesterol + 2 oxidized [adrenodoxin] + H2O [RHEA:34335]
  (22R)-hydroxycholesterol + 2 reduced [adrenodoxin] + O2 + 2 H(+) => (20R,22R)-20,22-dihydroxycholesterol + 2 oxidized [adrenodoxin] + H2O [RHEA:34339]
  (20R,22R)-20,22-dihydroxycholesterol + 2 reduced [adrenodoxin] + O2 + 2 H(+) => 4-methylpentanal + pregnenolone + 2 oxidized [adrenodoxin] + 2 H2O [RHEA:34343]
  Cofactors: heme
  Location: Mitochondrion inner membrane; Peripheral membrane protein
  Evidence for the pathway: by similarity

Pathway: C21-steroid hormone metabolism (lipid metabolism) in Capra hircus (Goat).
